Geissoschizine (cpd01456) in ModelSEED biochemistry

formula C21H24N2O3, charge 0, mass 352.0; SMILES C/C=C1/CN2CCc3c([nH]c4ccccc34)[C@@H]2C[C@@H]1/C(=C/O)C(=O)OC; InChIKey WKWHYFHGTWZCLM-KGZWXYIYSA-N

Synonyms: (+)-geissoschizine; (16Z,19E)-17-hydroxy-16-methoxycarbonyl-16,19-didehydro-corynane; (19E)-geissoschizine; (19S)-geissoschizine; 19E-geissoschizine; Corynan-16-carboxylic acid, 16,17,19,20-tetradehydro-17-hydroxy-, methyl ester, (16Z,19E)-; methyl (16Z,19E)-17-hydroxycoryna-16,19-dien-16-carboxylate

KEGG C02151; MetaCyc GEISSOSCHIZINE; ChEBI 17037

Formed in:
- NADP + (16R,19E)-isositsirikine <=> NADPH + H+ + Geissoschizine (rxn58813)
- NADP + (16R,19Z)-isositsirikine <=> NADPH + H+ + Geissoschizine (rxn59857)
Consumed in:
- NADP + Geissoschizine <=> NADPH + 4,21-Dehydrogeissoschizine (rxn02722, EC 1.3.1.36)
- Geissoschizine <=> 2 H+ + Polyneuridine aldehyde (rxn04062)
- NADP + Geissoschizine => NADPH (rxn42421, EC 1.3.1.36)
- Geissoschizine + Acceptor <=> Polyneuridine aldehyde + Donor-H2 (rxn46978)
- O2 + Geissoschizine + reduced [NADPH--hemoprotein reductase] <=> 2 H2O + H+ + Polyneuridine aldehyde + oxidized [NADPH--hemoprotein reductase] (rxn54414)
- O2 + Geissoschizine + reduced [NADPH--hemoprotein reductase] <=> 2 H2O + 15alpha-stemmadenine intermediate I + oxidized [NADPH--hemoprotein reductase] (rxn54485)
- O2 + Geissoschizine + reduced [NADPH--hemoprotein reductase] <=> H2O + Formate + H+ + Akuammicine + oxidized [NADPH--hemoprotein reductase] (rxn54486)
- O2 + Geissoschizine + Reduced flavin <=> 2 H2O + H+ + Polyneuridine aldehyde + Flavin (rxn59708)
- O2 + Geissoschizine + Reduced flavin <=> 2 H2O + Flavin + 15alpha-stemmadenine intermediate I (rxn59711)